Target: TP53BP2
Organism: Homo sapiens
Identifier: Q13625
Protein name: Apoptosis-stimulating of p53 protein 2

Regulation collected from pathway and interaction resources:
- RELA (Transcription factor p65) inhibits TP53BP2 [DOMINO, HINT, HPRD, Lit-BM-17, SPIKE, Wang; PMID 10498867, 18448430, 16713569]
- MAPK1 (Mitogen-activated protein kinase 1) activates TP53BP2 [PhosphoSite, REACH, SIGNOR, Sparser, iPTMnet; PMID 24312625]
- YES1 (Tyrosine-protein kinase Yes) acts on TP53BP2 [HPRD, PhosphoPoint; PMID 11278422]
- Signalling regulators without a cited paper, each acts on TP53BP2: TRIM24 [PhosphoPoint]
- E2F1 (Transcription factor E2F1) induces transcription of TP53BP2 [DoRothEA-A, ExTRI, HTRI, HTRIdb, NTNU.Curated, PAZAR, TFactS, TRRUST, DoRothEA confidence A; PMID 15592436, 15706352, 15731768, 19610065]
- E2F2 (Transcription factor E2F2) induces transcription of TP53BP2 [ExTRI, NTNU.Curated, TFactS, DoRothEA confidence D; PMID 15592436, 15731768]
- E2F3 (Transcription factor E2F3) induces transcription of TP53BP2 [ARACNe-GTEx, ExTRI, TFactS, DoRothEA confidence A; PMID 15592436, 15731768]
- AR (Androgen receptor) regulates transcription of TP53BP2 [HTRIdb; PMID 20610535]
- FOXP3 (Forkhead box protein P3) regulates transcription of TP53BP2 [HTRIdb; PMID 20554955]
- RB1 (Retinoblastoma-associated protein) induces transcription of TP53BP2 [TRRUST; PMID 19610065]
- hsa-miR-21 targets the mRNA of TP53BP2 [miRTarBase; PMID 18829576]
- Phosphorylation at Ser827 by MAPK1 [PhosphoSite, REACH, SIGNOR, Sparser; PMID 24312625]
- Phosphorylation at Ser833 by MAPK1 [PhosphoSite]
- Binding partners, no direction known: APP [HINT, HPRD, Lit-BM-17, SPIKE; PMID 11278849, 17145710]; ATXN7 [HPRD, SPIKE; PMID 16713569]; BCL2 [DIP, DOMINO, HINT, HPRD, IntAct, Lit-BM-17, SPIKE; PMID 18719108, 8668206, 16713569]; BCL2L1 [DIP, DOMINO, HINT, Lit-BM-17; PMID 18719108, 21900206]; BCL2L2 [DIP, DOMINO, HINT, IntAct, Lit-BM-17; PMID 18719108, 18448430]; BECN1 [SPIKE; PMID 20562859]; CCDC85A [HINT, HuRI; PMID 33961781]; CRK [DOMINO, HINT, SPIKE; PMID 17474147, 26871637]; EEF1A1 [HPRD, SPIKE; PMID 16169070, 16713569]; KIF5A [HPRD, SPIKE; PMID 16169070, 16713569]; MRPL20 [HPRD, SPIKE; PMID 16169070, 16713569]; PPP1CA [HINT, HPRD, HuRI, IntAct, LMPID, Lit-BM-17, SPIKE; PMID 21998301, 22321011, 23088536, 24366813, 28330616, 30770806, 33961781, 15231748, 8549741, 9155014, 21189257, 26186194, 16713569]; PPP1CB [HINT, HuRI, LMPID; PMID 24366813, 27880917, 28330616, 23088536]; PPP1CC [DOMINO, HINT, HPRD, HuRI, IntAct, Lit-BM-17, SPIKE; PMID 18448430, 21382349, 21998301, 23080069, 24366813, 28330616, 33961781, 8549741, 21988832, 26186194, 16713569]; PTN [HPRD, SPIKE; PMID 16169070, 16713569]; RAN [IntAct, Lit-BM-17; PMID 24855949]; RASSF10 [HINT, HuRI; PMID 24366813]; RASSF8 [HINT, HuRI, SPIKE; PMID 24366813, 26496610, 33961781, 16713569]; TP53BP2 [BioGRID, DOMINO, HINT, IntAct, Lit-BM-17; PMID 18448430, 30770806]; TP73 [DIP, HINT; PMID 18275817, 22917970]; UNC119 [HPRD, SPIKE; PMID 16169070, 16713569]; USP4 [HPRD, SPIKE; PMID 16169070, 16713569]; UTP14A [HPRD, SPIKE; PMID 16169070, 16713569]; YAP1 [DOMINO, HINT, HPRD, IntAct, Lit-BM-17, SPIKE; PMID 11278422, 10358088, 24255178, 24366813, 16713569]; YWHAG [HINT, HPRD; PMID 33961781, 35271311, 36931259, 15324660]; YWHAZ [HINT, IntAct, SPIKE; PMID 15161933, 26496610, 36931259]; ZGPAT [HINT, HuRI; PMID 26871637]

Intercellular roles and location: intracellular